Pathway figure: Common regulatory networks to control the VIN3-FLC-FT pathway to control flowering time by vernalization
Paper: Mechanisms underlying vernalization-mediated VIN3 induction in Arabidopsis. Dong-Hwan Kim, et al. Plant Signal Behav. 2010 Nov;5(11):1457-1459. PMC3115254, F1
Automatic matches of the figure's words to Homo sapiens gene names (unchecked): PAF1, EFS, TXN

Caption: Common regulatory networks to control the VIN3-FLC-FT pathway to control flowering time by vernalization. Common repression and activation complexes are likely involved in regulations of VIN3, FLC and FT. Bivalent chromatin status at VIN3 chromatin is achieved by vernalizing cold, resulting in transient induction of VIN3.
